Model of mechanically-induced changes in chondrocyte energy metabolism
Emerging Role of Metabolic Signaling in Synovial Joint Remodeling and Osteoarthritis. Ronald K. June, et al. J Orthop Res. ;34(12):2048-2058. PMC5365077, Figure 3

Model of mechanically-induced changes in chondrocyte energy metabolism. As a source of energy, glucose metabolism begins with glycolysis. Glycolysis can route energy to the pentose phosphate pathway (PPP) to make 5-membered sugars including nucleic acids. In the presence of oxygen, the tri-carboxylic acid (TCA) cycle can increase the yield of ATP compared with glycolysis alone. Glucose is also be used to make amino acid precursors for protein synthesis. In both cartilage explants and 3D cultured chondrocytes, physiological loading (blue) appears to stimulate the TCA cycle, while high-magnitude injurious loading (red) increases oxidative stress [, , ]. Studies have used small molecule inhibitors, including rotenone, oligomycin, and N-acetylcystein (NAC) to modulate metabolic and oxidative processes.

Possible Homo sapiens genes, matched automatically to the figure's text: NLRP1
